a (2E)-hexacos-2-enoyl-[acp domain within a fatty acid synthase] (cpd48971) in ModelSEED biochemistry

formula C40H74N3O9PR2S, charge 0; SMILES *[NH2+][C@@H](COP(=O)([O-])OCC(C)(C)[C@@H](O)C(=O)NCCC(=O)NCCSC(=O)/C=C/CCCCCCCCCCCCCCCCCCCCCCC)C(*)=O

Synonyms: a trans-hexacos-2-enoyl-[acp domain within a fatty acid synthase]

MetaCyc Trans-D2-hexacos-2-enoyl-TYPE-I-FAS-ACPs

Formed in:
- a (3R)-3-hydroxyhexacosanoyl-[acp domain within a fatty acid synthase] <=> H2O + a (2E)-hexacos-2-enoyl-[acp domain within a fatty acid synthase] (rxn57722)
- NADP + a cerotoyl-[acp domain within a fatty acid synthase] <=> NADPH + H+ + a (2E)-hexacos-2-enoyl-[acp domain within a fatty acid synthase] (rxn58000)